Reaction: Na(+) (MNXM27) [side 1] + L-phenylalanine (MNXM741664) [side 1] = Na(+) (MNXM27) [side 2] + L-phenylalanine (MNXM741664) [side 2]
Mass and charge balanced. Transport between compartments.
Compounds:
- Na(+) (MNXM27; chebi:29101), Na, charge 1, SMILES [Na+]
- L-phenylalanine (MNXM741664; chebi:58095), C9H11NO2, charge 0, SMILES [NH3+][C@@H](CC1=CC=CC=C1)C(=O)[O-]

The same reaction in each source database:
- BiGG: Sodium [cytosol] + L-Phenylalanine [cytosol] = Sodium [extracellular] + L-Phenylalanine [extracellular]
- Rhea: L-phenylalanine(in) + Na(+)(in) = L-phenylalanine(out) + Na(+)(out)
- VMH: Sodium [extracellular] + L-phenylalanine [extracellular] => Sodium [cytosol] + L-phenylalanine [cytosol]

Names: L-phenylalanine transport in via sodium symport

Source identifiers: BiGG PHEt4, Rhea 68244, VMH PHEt4
MetaNetX MNXR102636
